KRTAP9-3 (keratin associated protein 9-3)
Signalling relations curated in SPIKE. Organism: Homo sapiens.

Interacts with: CDK12 (Y2H) [PMID 17145710, 17353931]; CDC20 (Y2H) [PMID 17145710, 17353931]